Protein: GCN1
Species: Saccharomyces cerevisiae S288C
Database: Gene Ontology annotations (SGD)
Regulator gene: S000003163, Gcn1p

Activated targets (1):
- GCN2 (P15442), serine/threonine-protein kinase GCN2: target of protein serine/threonine kinase activator activity, direct assay, during or as part of GCN2-mediated signaling, PMID 36441697

Targets with no stated sign (1):
- GCN2 (S000002691), serine/threonine-protein kinase GCN2: target of protein kinase regulator activity, mutant phenotype, PMID 11101534
